# Dgkq, diacylglycerol kinase, theta (Rattus norvegicus)

Lipid-related gene in the LIPID MAPS Proteome Database (LMP013651). Gene ID 100361138. UniProt D3ZEY4.

Alternate names: diacylglycerol kinase theta;
Map Location: 14p22
EC Number: 2.7.1.107
Catalytic Activity: ATP + 1,2-diacyl-sn-glycerol = ADP + 1,2- diacyl-sn-glycerol 3-phosphate
Similarity: Belongs to the eukaryotic diacylglycerol kinase family
Similarity: Contains 1 DAGKc domain
Similarity: Contains 2 Ras-associating domains
Similarity: Contains 3 phorbol-ester/DAG-type zinc fingers
KEGG pathways: Glycerolipid metabolism; Glycerophospholipid metabolism; Metabolic pathways; Phosphatidylinositol signaling system
Reactome pathways: Effects of PIP2 hydrolysis; G alpha (q) signalling events; GPCR downstream signaling; Gastrin-CREB signalling pathway via PKC and MAPK; Hemostasis; Platelet activation, signaling and aggregation; Signal Transduction; Signaling by GPCR
GO function: ATP binding (IEA); NAD+ kinase activity (IEA); diacylglycerol kinase activity (IEA); metal ion binding (IEA)
GO process: cAMP-mediated signaling (IEA); protein kinase C signaling (IEA); protein kinase C-activating G-protein coupled receptor signaling pathway (IEA); regulation of transcription from RNA polymerase II promoter (IEA); response to ATP (IEA); thrombin receptor signaling pathway (IEA)
GO component: cytoskeleton (IEA); cytosol (IEA); nuclear speck (IEA); plasma membrane (IEA)
Domains: ATP-NAD kinase-like domain; Diacylglycerol kinase, accessory domain; Diacylglycerol kinase, catalytic domain; Diacylglycerol/phorbol-ester binding; Protein kinase C-like, phorbol ester/diacylglycerol-binding domain; Ras-association; Ubiquitin-related domain